Regulated operon: nhaX
Organism: Bacillus subtilis 168
Source: DBTBS 4.1

Genes
Genes Synonyms Direction Genome position Function COG ID
nhaX yheK - 1044373..1044873 COG0589T

Operon evidence: Genome analysis
Reference:

Promoters

Binding factor Regulation Location Absolute position Binding seq.(cis-element) Experimental evidence
SigB Promoter ND ND ND Pragai Z, et al. (2002): RG

Terminator

Terminator sequence Absolute position Position from stop codon Free energy [kcal/mol] Downstream of
GTAAAGTGAGCACGCCCTGTGCTCACTTCTTTTATATTCAT
     >>>>>>>>     <<<<<<<<
1044356..1044376
-3..17
-15.8
nhaX
